MNXR193370: reaction in the MetaNetX namespace

Reaction: 3-amino-2,4-dihydroxybenzoate + ATP + CoA = 3-amino-2,4-dihydroxybenzoyl-CoA + diphosphate + AMP
Mass and charge balanced.
EC numbers: 6.2.1

The same reaction in each source database:
- MetaCyc RXN-21734: 3-amino-2,4-dihydroxybenzoate + coenzyme A + ATP => 3-amino-2,4-dihydroxybenzoyl-CoA + diphosphate + AMP
